Lipopolysaccharides
Danio rerio, Comparative Toxicogenomics Database, MeSH D008070

Effects on cell and tissue processes:
- [Oxytetracycline affects lipopolysaccharide metabolic process] which results in increased abundance of Lipopolysaccharides, in Serum (PMID 37027337)
